Collagen type XII trimer
Organism: Mus musculus
Complex Portal accession: CPX-2978
Also called: Type XII collagen
Assembly: Homotrimer.

Triple-helices consisting of about 1000 amino acids per chain forming a coiled coil structure. Each polypeptide forms a left-handed helix in which every third residue, glycine, comes into the centre of the superhelix. This is a fibril-associated collagen with interrupted triple helices (FACIT) that associate to form a structure that interacts with type I collagen-containing fibrils. The molecules contain three functional regions, the COL1 domain could be associated with the surface of the fibrils, and the COL2 and NC3 domains may be localized in the perifibrillar matrix.

Properties: Triple-helices consisting of about 1000 amino acids per chain forming a coiled coil structure. Each polypeptide forms a left-handed helix in which every third residue, glycine, comes into the centre of the superhelix.

Gene Ontology: collagen type XII trimer (GO:0005595); extracellular matrix structural constituent conferring tensile strength (GO:0030020)

Components:
1. Col12a1 (Collagen alpha-1(XII) chain, UniProt Q60847), 3 copies

Evidence: biological system reconstruction evidence based on inference from background scientific knowledge used in manual assertion (ECO:0005547)
References: PMID 1916105, PMID 17876790